Pathway: coenzyme A biosynthesis
Organism: Pectobacterium carotovorum subsp. carotovorum (strain PC1)

Class: Cofactor biosynthesis

Sub-pathway: CoA from (R)-pantothenate
Step 1 of 5: Pantothenate kinase, gene coaA (PC1_0196), UniProt C6DHQ6, EC 2.7.1.33
  (R)-pantothenate + ATP = (R)-4'-phosphopantothenate + ADP + H(+) [RHEA:16373]
  Location: Cytoplasm
  Evidence for the pathway: by sequence model
Step 4 of 5: Phosphopantetheine adenylyltransferase, gene coaD (PC1_4095), UniProt C6DIB6, EC 2.7.7.3
  (R)-4'-phosphopantetheine + ATP + H(+) = 3'-dephospho-CoA + diphosphate [RHEA:19801]
  Cofactors: Mg(2+)
  Location: Cytoplasm
  Function: Reversibly transfers an adenylyl group from ATP to 4'-phosphopantetheine, yielding dephospho-CoA (dPCoA) and pyrophosphate.
  Evidence for the pathway: by sequence model
